Vemurafenib
Mus musculus, Comparative Toxicogenomics Database, MeSH D000077484

Interactions in context:
- BRAF protein affects the susceptibility to Vemurafenib (PMID 29950559)

Effects on cell and tissue processes:
- [BRAF protein affects the susceptibility to Vemurafenib] which affects lipid biosynthetic process, in Skin, Cell Line, Tumor (PMID 29950559)
- [BRAF protein affects the susceptibility to Vemurafenib] which affects palmitic acid biosynthetic process, in Skin, Cell Line, Tumor (PMID 29950559)
